Pathway figure: Hypothetical model depicting a potential role of SMAD3 activation in GCT development
Paper: SMAD3 Activation: A Converging Point of Dysregulated TGF-Beta Superfamily Signaling and Genetic Aberrations in Granulosa Cell Tumor Development?. Xin Fang, et al. Biol Reprod. 2016 Nov;95(5):105. PMC5178148, F2
Candidate Homo sapiens genes, from OCR of the figure and alias matching: TGFBR3, TGFBR1, GATA4, SMAD3, FOXO1, FOXO3, F3, PTEN, FOXL2, TRIB3

Caption: Hypothetical model depicting a potential role of SMAD3 activation in GCT development. In this model, we hypothesize that SMAD3 activation may serve as a converging point of dysregulated TGFB superfamily signaling and genetic aberrations, and play an important role in GCT development. Activin and TGFB-induced signaling converges on SMAD3 and promotes ovarian tumorigenesis, as is supported by studies using genetically modified mouse models, including Inha−/− [, ], Inha−/−; Smad3−/− [], Smad1/5 conditional knockout [], Bmpr1a/Bmpr1b conditional knockout [], and TGFBR1-CAAcre mice []. The activity of activins is regulated by follistatin and inhibins (i.e., negative modulators) and TGFBR3, an inhibin-binding protein that promotes the antagonism of activins by inhibins. BMP pathway suppresses GCT development at least partially through influencing SMAD3 activation. FOXL2, a key regulator of granulosa cell differentiation, may inhibit SMAD3 activation through inducing follistatin production and differentially modulating the expression of activin and BMP signaling components [–]. FOXO1/3 and PTEN seem to negatively impact SMAD2/3 activation and GCT formation []. Additionally, it is postulated that molecules/pathways that influence TGFB signaling activity, particularly those interacting with SMAD3, are potential regulators of GCT development. Such candidates include, but are not limited to, TAZ/YAP, TRIB3, GATA4, WNT, and Notch [, , , , ]. Their specific roles and interactions with TGFB signaling in the pathogenesis of GCTs have yet to be experimentally tested. This model does not exclude potential contributions of dysregulated signaling events upstream or downstream of SMAD3, SMAD-independent signaling mechanisms, and other signaling pathways in the pathogenesis of GCTs.
